Organism: Malacoplasma penetrans (strain HF-2) (Mycoplasma penetrans)

Sub-pathway: UMP from uracil
Step 1 of 1: Uracil phosphoribosyltransferase, gene upp (MYPE10300), UniProt Q8EUA1, EC 2.4.2.9
  UMP + diphosphate = 5-phospho-alpha-D-ribose 1-diphosphate + uracil [RHEA:13017]
  Cofactors: Mg(2+)
  Regulation: Allosterically activated by GTP.
  Function: Catalyzes the conversion of uracil and 5-phospho-alpha-D-ribose 1-diphosphate (PRPP) to UMP and diphosphate.
  Evidence for the pathway: by sequence model

Pathway: UMP biosynthesis via salvage pathway (pyrimidine metabolism) in Malacoplasma penetrans (strain HF-2) (Mycoplasma penetrans).
